Wortmannin
Cricetinae, Comparative Toxicogenomics Database, MeSH D000077191

Interactions in context:
- Wortmannin inhibits the reaction [Histamine results in increased phosphorylation of AKT1 protein] (PMID 11959800)
- Wortmannin inhibits the reaction [EGF protein results in increased phosphorylation of RPS6KB1 protein] (PMID 11959800)
- Wortmannin inhibits the reaction [Histamine results in increased phosphorylation of RPS6KB1 protein] (PMID 11959800)
